(5-L-Glutamyl)-peptide (cpd12271) in ModelSEED biochemistry

formula C9H12N3O6R2, charge -1, mass 259.0

KEGG C03193

Consumed in:
- Taurine + (5-L-Glutamyl)-peptide <=> 5-Glutamyl-taurine + Peptide (rxn06025, EC 2.3.2.2)
- Amino acid + (5-L-Glutamyl)-peptide <=> Peptide + 5-L-Glutamyl amino acid (rxn06608, EC 2.3.2.2)
- Se-Methylselenocysteine + (5-L-Glutamyl)-peptide <=> 5-L-Glutamyl-Se-methylselenocysteine + Peptide (rxn06817, EC 2.3.2.2)